A human gene variant entry

## Variations
* mutations; OmimVar: 602660

## Networks
* Regulation of kinetochore-microtubule interactions (nt06515)
* Cytoskeleton in neurons (nt06541)

## Diseases
* Leber congenital amaurosis (H00837)

Name of this variant: TUBB4B mutation
KEGG variant 10383v1, Homo sapiens
Type: Loss of function
Gene: TUBB4B  tubulin beta 4B class IVb

## References
* Luscan R et al. Mutations in TUBB4B Cause a Distinctive Sensorineural Disease. Am J Hum Genet 101:1006-1012 (2017) doi:10.1016/j.ajhg.2017.10.010
